# Lipe, lipase, hormone sensitive (Mus musculus)

Lipid-related gene in the LIPID MAPS Proteome Database (LMP004801). Gene ID 16890. UniProt P54310.

Synonyms: 4933403G17Rik; HSL
Alternate names: hormone-sensitive lipase
Map Location: 7 A3 7 13.78 cM
EC Number: 3.1.1.79
Catalytic Activity: Diacylglycerol + H(2)O = monoacylglycerol + a carboxylate.
Catalytic Activity: Monoacylglycerol + H(2)O = glycerol + a carboxylate.
Catalytic Activity: Triacylglycerol + H(2)O = diacylglycerol + a carboxylate.
Enzyme Regulation: Rapidly activated by cAMP-dependent phosphorylation under the influence of catecholamines. Dephosphorylation and inactivation are controlled by insulin (By similarity). Interacts with PLIN5. {ECO:0000250}.
Function: In adipose tissue and heart, it primarily hydrolyzes stored triglycerides to free fatty acids, while in steroidogenic tissues, it principally converts cholesteryl esters to free cholesterol for steroid hormone production. {ECO:0000269 PubMed:23291629}.
Pathway: Glycerolipid metabolism; triacylglycerol degradation.
Ptm: Phosphorylation by AMPK may block translocation to lipid droplets. {ECO:0000269 PubMed:15878856, ECO:0000269 PubMed:19921680}.
Similarity: Belongs to the 'GDXG' lipolytic enzyme family. {ECO:0000305}.
Subcellular Location: Cell membrane {ECO:0000250}. Membrane, caveola {ECO:0000250}. Cytoplasm, cytosol {ECO:0000250}. Note=Found in the high-density caveolae. Translocates to the cytoplasm from the caveolae upon insulin stimulation. {ECO:0000250}.
Subunit: Interacts with PTRF in the adipocyte cytoplasm. {ECO:0000250}.
KEGG pathways: AMPK signaling pathway; cAMP signaling pathway; Insulin signaling pathway
GO function: hormone-sensitive lipase activity (IEA); protein kinase binding (IPI); rRNA primary transcript binding (ISS); triglyceride lipase activity (IMP)
GO process: cholesterol metabolic process (IEA); diacylglycerol catabolic process (IDA); lipid catabolic process (IDA); long-chain fatty acid catabolic process (IDA); termination of RNA polymerase I transcription (ISS); transcription initiation from RNA polymerase I promoter (ISS); triglyceride catabolic process (IDA)
GO component: caveola (ISS); cytoplasm (ISS); cytosol (IDA); lipid particle (IDA); mitochondrion (ISS); nucleus (ISS)
Domains: Alpha/Beta hydrolase fold; Alpha/beta hydrolase fold-3; Hormone-sensitive lipase, N-terminal; Lipase, GDXG, active site